# UDP-D-glucose + 1,2-Diacyl-sn-glycerol <=> UDP + beta-Glc-DAG
KEGG reaction R12898

[Equation]
UDP-D-glucose + 1,2-Diacyl-sn-glycerol <=> UDP + beta-Glc-DAG

[Compounds]
- 1,2-Diacyl-sn-glycerol (C00641, C5H6O5R2)

[Pathways]
- Teichoic acid biosynthesis (map00552)

[Enzymes]
- diglucosyl diacylglycerol synthase (1,6-linking) (EC 2.4.1.315)

[Orthologs]
- processive 1,2-diacylglycerol beta-glucosyltransferase (ugtP, K03429)

[Comment]
- Same as: R02689
